Pseudomonas aeruginosa PA14 (BioModels MODEL2205090001): Terpenoid biosynthesis
Organism: Pseudomonas aeruginosa UCBPP-PA14
1 reaction and 1 gene.
The model assigns no subsystems; reactions are grouped by the KEGG pathway of their KEGG reaction, so a group may be only a fragment of its pathway.

reaction | equation | compartment | EC | gene rule | PMID
(E)-octaprenyl-diphosphate:isopentenyl-diphosphate | Isopentenyl diphosphate + All-trans-Octaprenyl diphosphate -> Solanesyl diphosphate + Diphosphate | cytosol | 2.5.1.84, 2.5.1.90 | PA14_60470 | -